IL22 (interleukin 22)
Signalling relations curated in SPIKE. Organism: Homo sapiens.

Downstream: IL22 activates (+) IL-22R by physical interaction, acting on IL10RB [Bard 2008, PMID 18509351]
Interacts with: IL22RA1 [PMID 18675809]; IL22RA2 [PMID 19285080]